Left side:
- 5'-O-phosphonoguanyl-(2'->5')-adenosine [pGp[2'-5']A(3−)]: CHEBI:233079; formula C20H23N10O14P2, charge -3; SMILES Nc1nc2c(ncn2[C@@H]2O[C@H](COP(=O)([O-])[O-])[C@@H](O)[C@H]2OP(=O)([O-])OC[C@H]2O[C@@H](n3cnc4c(N)ncnc43)[C@H](O)[C@@H]2O)c(=O)[nH]1
- H2O [water]: CHEBI:15377; formula H2O, charge 0; SMILES O
Right side:
- GMP [guanosine 5'-monophosphate(2−)]: CHEBI:58115; formula C10H12N5O8P, charge -2; SMILES Nc1nc2c(ncn2[C@@H]2O[C@H](COP(=O)([O-])[O-])[C@@H](O)[C@H]2O)c(=O)[nH]1
- AMP [adenosine 5'-monophosphate(2−)]: CHEBI:456215; formula C10H12N5O7P, charge -2; SMILES Nc1ncnc2c1ncn2[C@@H]1O[C@H](COP(=O)([O-])[O-])[C@@H](O)[C@H]1O
- H(+) [hydron]: CHEBI:15378; formula H, charge 1; SMILES [H+]
Reaction SMILES (left to right): NC1=NC2=C(/N=C\N2[C@@H]2O[C@H](COP(=O)([O-])[O-])[C@@H](O)[C@H]2OP(=O)([O-])OC[C@H]2O[C@@H](N3/C=N\C4=C3N=CN=C4N)[C@H](O)[C@@H]2O)C(=O)N1.[H]O[H]>>NC1=NC2=C(N=CN2[C@@H]2O[C@H](COP(=O)([O-])[O-])[C@@H](O)[C@H]2O)C(=O)N1.NC1=NC=NC2=C1N=CN2[C@@H]1O[C@H](COP(=O)([O-])[O-])[C@@H](O)[C@H]1O.[H+]
Status: approved, chemically balanced.

Literature: PMID:28106876

These participants make up RHEA:83431: 5'-O-phosphonoguanyl-(2'->5')-adenosine + H2O = GMP + AMP + H(+)
